Reaction: H+ + NADPH + O2 + (S)-Scoulerine <-> H2O + NADP+ + (S)-Nandinine (SABIO-RK)

Eschscholzia californica: (S)-nandinine synthase (EC 1.14.19.73), CYP719A3 (Q50LH4). Source: Molecular cloning and characterization of methylenedioxy bridge-forming enzymes involved in stylopine biosynthesis in Eschscholzia californica (PMID 17250743).
  - O2 + (S)-Scoulerine + NADPH + H+ => (S)-Nandinine + H2O + NADP+